Cytochrome b (gene cytb, UniProt Q7JAR2, BMDBP01437)

Organism: Bos taurus
Type: enzyme
General function: Energy production and conversion
Specific function: Component of the ubiquinol-cytochrome c reductase complex (complex III or cytochrome b-c1 complex) that is part of the mitochondrial respiratory chain. The b-c1 complex mediates electron transfer from ubiquinol to cytochrome c. Contributes to the generation of a proton gradient across the mitochondrial membrane that is then used for ATP synthesis.

Associated metabolites
Heme